RHEA:10672: deoxyribodipyrimidine photo-lyase

Enzyme classification: EC 4.1.99.3, deoxyribodipyrimidine photo-lyase
Equation: cyclobutadithymidine in DNA = a thymidine dimer in DNA
Left side:
- cyclobutadithymidine in DNA: GENERIC:14585; reactive part cyclobutadithymidine residue (CHEBI:65263)
Right side:
- a thymidine dimer in DNA: GENERIC:14449; reactive part thymidine dimer residue (CHEBI:139519)
Reaction SMILES (left to right): *O[C@H]1C[C@H]2O[C@@H]1COP(=O)([O-])O[C@H]1C[C@@H](O[C@@H]1COP(*)(=O)[O-])N1C(=O)NC(=O)[C@]3(C)[C@]4(C)C(=O)NC(=O)N2[C@]4([H])[C@]13[H]>>*O[C@H]1C[C@H](N2C=C(C)C(=O)NC2=O)O[C@@H]1COP(=O)([O-])O[C@H]1C[C@H](N2C=C(C)C(=O)NC2=O)O[C@@H]1COP(*)(=O)[O-]
Status: approved, chemically balanced.
Gene Ontology function: GO:0003904 deoxyribodipyrimidine photo-lyase activity
Cross-references: MetaCyc RXN-19247; KEGG R08765

Literature: PMID:16169906, PMID:804322, PMID:3539939
